CSNK2B: pathway-derived functional interactions
Reactome functional interaction network. Organism: Homo sapiens.

CSNK2B acts on [activation] CRY1, CRY2, CSNK1D, CSNK1E, PER1, PER2, PER3, SMAD1, SMAD5, SMAD9.
CSNK2B acts on [catalysis, same complex, shared input] L1CAM.
CSNK2B acts on [catalysis] DVL1, DVL2, DVL3, FUNDC1, NCAPD2, NCAPG, NCAPH, NFE2L2, PDCL, PTEN, SMC2, SMC4, STARD10, TP53.
CSNK2B acts on and is inhibited (-) by [activation, inhibition] PPP1CA, PPP1CB, PPP1CC.
CSNK2B inhibits (-) [inhibition, same complex] CSNK2A1.
CSNK2B inhibits (-) [inhibition] BMAL1.
CSNK2B is acted on by [expression control] ETS1, SIX5, SRF.
CSNK2B is functionally linked, without direction, to [same complex, shared input] BMPR2, ENG, FKBP1A, GDF2, SSRP1, SUPT16H, TGFB1, TGFBR1, TGFBR2.
CSNK2B is functionally linked, without direction, to [same complex] ACVRL1, AUTS2, CSNK2A2, PCGF5, RING1, RNF2, RYBP, YAF2.